# ACVR2B
Organism: Homo sapiens
Identifier: Q13705
Protein name: Activin receptor type-2B

Regulation collected from pathway and interaction resources:
BMP2 (Bone morphogenetic protein 2) activates ACVR2B [CellTalkDB, DLRP, EMBRACE, Fantom5, Guide2Pharma, HINT, HPRD, InnateDB, Ramilowski2015, STRING, SignaLink3, connectomeDB2020, iTALK; PMID 15064755, 20385559, 17295905, 24337809, 16446785, 18988627, 23331499, 28977600]
GDF11 (Growth/differentiation factor 11) activates ACVR2B [CellTalkDB, EMBRACE, Fantom5, HINT, HPMR, HPRD, Ramilowski2015, SIGNOR, STRING, SignaLink3, Wang, connectomeDB2020, iTALK; PMID 1241472616845370, 12414726, 21054789, 33961781, 16845371, 17, 16446785, 23331499]
INHBA (Inhibin beta A chain) activates ACVR2B [CellCall, CellTalkDB, DLRP, EMBRACE, Fantom5, Guide2Pharma, HINT, HPRD, Ramilowski2015, SIGNOR, STRING, SignaLink3, Wang, connectomeDB2020, iTALK; PMID 9202237, 20860622, 22267736, 35005539, 8622651, 16446785, 23331499]
BMP6 (Bone morphogenetic protein 6) activates ACVR2B [DLRP, EMBRACE, Guide2Pharma, SignaLink3, iTALK; PMID 10504300, 16446785, 21071413, 23331499]
GDF2 (Growth/differentiation factor 2) activates ACVR2B [CellTalkDB, Cellinker, Fantom5, Guide2Pharma, HINT, Ramilowski2015, STRING, Wang, connectomeDB2020, iTALK; PMID 26047946, 27252362, 22718755, 15851468]
BMP7 (Bone morphogenetic protein 7) activates ACVR2B [CellTalkDB, DLRP, EMBRACE, Fantom5, Guide2Pharma, HPRD, Ramilowski2015, SIGNOR, SignaLink3, connectomeDB2020, iTALK; PMID 9748228, 16446785, 23331499]
GDF5 (Growth/differentiation factor 5) activates ACVR2B [CellTalkDB, EMBRACE, Fantom5, HPRD, Ramilowski2015, SignaLink3, connectomeDB2020, iTALK; PMID 8702914, 16446785, 23331499]
NODAL (Nodal homolog) activates ACVR2B [CellCall, CellTalkDB, EMBRACE, Fantom5, HPMR, Ramilowski2015, Reactome, STRING, SignaLink3, Wang, connectomeDB2020, iTALK; PMID 11952836, 16446785, 23331499]
BMP3 (Bone morphogenetic protein 3) acts on ACVR2B [CellTalkDB, DLRP, Ramilowski2015, connectomeDB2020, iTALK; PMID 22074949, 27252362]
INHA (Inhibin alpha chain) activates ACVR2B [CellTalkDB, DLRP, EMBRACE, Fantom5, Guide2Pharma, HPMR, iTALK; PMID 32196115, 29747587]
INHBC (Inhibin beta C chain) activates ACVR2B [CellCall, CellPhoneDB, CellTalkDB, DLRP, EMBRACE, Fantom5, HPRD, Ramilowski2015, Wang, connectomeDB2020, iTALK; PMID 12651901, 22710174]
LEFTY1 (Left-right determination factor 1) acts on ACVR2B [CellTalkDB, Ramilowski2015, Reactome; PMID 11952836, 32196115]
MSTN (Growth/differentiation factor 8) activates ACVR2B [CellTalkDB, Fantom5, HPRD, Lit-BM-17, Ramilowski2015, SIGNOR, connectomeDB2020, iTALK; PMID 11459935, 23829672]
BMP10 (Bone morphogenetic protein 10) activates ACVR2B [DLRP, EMBRACE, Guide2Pharma, iTALK; PMID 27252362]
BMP15 (Bone morphogenetic protein 15) acts on ACVR2B [DLRP, iTALK; PMID 27252362]
BMP8A (Bone morphogenetic protein 8A) activates ACVR2B [Guide2Pharma, connectomeDB2020; PMID 28465413]
CD44 (CD44 antigen) acts on ACVR2B [Cellinker; PMID 30297743]
CRIPTO (Protein Cripto) acts on ACVR2B [CellTalkDB, EMBRACE, Fantom5, Reactome, STRING, iTALK; PMID 19035567]
GDF1 (Embryonic growth/differentiation factor 1) activates ACVR2B [CellTalkDB, Guide2Pharma, Reactome; PMID 32196115]
GDF10 (Growth/differentiation factor 10) activates ACVR2B [Cellinker, Guide2Pharma; PMID 27252362]
INHA+INHBB complex acts on ACVR2B [CellChatDB; PMID 15027884]
INHBB (Inhibin beta B chain) activates ACVR2B [CellCall, CellTalkDB, DLRP, EMBRACE, Fantom5, Guide2Pharma, HPRD, Ramilowski2015, Wang, connectomeDB2020, iTALK; PMID 9202237]
INHBE (Inhibin beta E chain) activates ACVR2B [CellCall, CellPhoneDB, CellTalkDB, Fantom5, Wang; PMID 22710174]
LEFTY2 (Left-right determination factor 2) activates ACVR2B [CellTalkDB, Fantom5, HPMR, Ramilowski2015, Reactome, Wang, connectomeDB2020, iTALK; PMID 11952836]
Signalling regulators without a cited paper, each inhibits ACVR2B: BAMBI [CellChatDB-cofactors]
Signalling regulators without a cited paper, each activates ACVR2B: BMP4, BMP5 [DLRP, EMBRACE, Guide2Pharma, iTALK]; BMP8B [DLRP, Guide2Pharma, iTALK]; CDK16 [Wang]; GDF3, GDF7, GDF9 [Guide2Pharma]
AR (Androgen receptor) regulates transcription of ACVR2B [HTRIdb; PMID 20610535]
hsa-miR-141-3p targets the mRNA of ACVR2B [miRTarBase; PMID 22431721]
hsa-miR-192-5p targets the mRNA of ACVR2B [miRTarBase; PMID 22431721]
hsa-miR-194-5p targets the mRNA of ACVR2B [miRTarBase; PMID 22431721]
hsa-miR-200c targets the mRNA of ACVR2B [miRTarBase; PMID 22431721]
hsa-miR-215-5p targets the mRNA of ACVR2B [miRTarBase; PMID 22431721]
Binding partners, no direction known: ACVR2A [HINT, InnateDB; PMID 12364468, 33961781]

Intercellular roles and location: adhesion, cell adhesion, cell surface, extracellular, intracellular, plasma membrane, plasma membrane transmembrane, receptor, transmembrane, transmembrane predicted
SIGNOR pathways: Multiple sclerosis
SignaLink pathways: TGF